Pathway: riboflavin biosynthesis
Organism: Staphylothermus marinus (strain ATCC 43588 / DSM 3639 / JCM 9404 / F1)

Class: Cofactor biosynthesis

Sub-pathway: riboflavin from 2-hydroxy-3-oxobutyl phosphate and 5-amino-6-(D-ribitylamino)uracil
Step 1 of 2: 6,7-dimethyl-8-ribityllumazine synthase, gene ribH (Smar_0487), UniProt A3DLT5, EC 2.5.1.78
  (2S)-2-hydroxy-3-oxobutyl phosphate + 5-amino-6-(D-ribitylamino)uracil = 6,7-dimethyl-8-(1-D-ribityl)lumazine + phosphate + 2 H2O + H(+) [RHEA:26152]
  Function: Catalyzes the formation of 6,7-dimethyl-8-ribityllumazine by condensation of 5-amino-6-(D-ribitylamino)uracil with 3,4-dihydroxy-2-butanone 4-phosphate. This is the penultimate step in the biosynthesis of riboflavin.
  Evidence for the pathway: by sequence model
